Nudt12 (MGI:MGI:1915243)
GO-CAM causal activity model. Organism: Mus musculus.

Annotated activities:
- Nudt12 has NAD+ diphosphatase activity [sequence orthology: PMID 12790796]
- Nudt12 has NADH pyrophosphatase activity [sequence orthology: PMID 12790796]
- Nudt12 acts causally upstream of or within NADP+ catabolic process [sequence orthology: PMID 12790796]
- Nudt12 acts causally upstream of or within NAD+ catabolic process [sequence orthology: PMID 12790796]
Other statements:
- Nudt12 (located in cytoplasm) [sequence orthology: PMID 12790796]
- Nudt12 (located in peroxisome) [sequence orthology: PMID 12790796]